Acetates
Sus scrofa, Comparative Toxicogenomics Database, MeSH D000085

Effects on cell and tissue processes:
- [bisphenol A affects short-chain fatty acid metabolic process] which results in decreased abundance of Acetates, in Cecum (PMID 38154151)
- Glutamine inhibits the reaction [[bisphenol A affects short-chain fatty acid metabolic process] which results in decreased abundance of Acetates], in Cecum (PMID 38154151)
